EC 3.4.17.17: tubulinyl-Tyr carboxypeptidase

Other names: carboxypeptidase 1; carboxypeptidase-tubulin; CCP1; soluble carboxypeptidase
Class: Hydrolases (EC 3.-.-.-) > Acting on peptide bonds (peptidases) (EC 3.4.-.-) > Metallocarboxypeptidases (EC 3.4.17.-)
Reaction catalysed:
- C-terminal L-alpha-aminoacyl-L-glutamyl-L-glutamyl-L-tyrosyl-[tubulin] + H2O = C-terminal L-alpha-aminoacyl-L-glutamyl-L-glutamyl-[tubulin] + L-tyrosine
Rhea reactions: C-terminal L-alpha-aminoacyl-L-glutamyl-L-glutamyl-L-tyrosyl-[tubulin] + H2O = C-terminal L-alpha-aminoacyl-L-glutamyl-L-glutamyl-[tubulin] + L-tyrosine (RHEA:57444)
Comments:
- Active at neutral pH, from brain.
Cofactors recorded on its proteins: Zn(2+) (3)

Swiss-Prot proteins (7 in 3 organisms):
- Homo sapiens (Human): MATCAP1 (Q68EN5), VASH1 (Q7L8A9), VASH2 (Q86V25)
- Mus musculus (Mouse): Matcap1 (Q810A5), Vash1 (Q8C1W1), Vash2 (Q8C5G2)
- Rattus norvegicus (Rat): Matcap1 (Q4V7A9)
